Organism: Homo sapiens

Complexes listed under this subunit:
1. [this subunit] x3 [PDB; PDB:4k5y, PDB:4z9g]

Subunit: CRHR1